Reaction: L-PGDS + Amyloid-beta protein 42 = Enzyme-ligand complex
Not balanced or not checked.
Compounds:
- L-PGDS (MNXM1100157; sabiorkM:31010)
- Amyloid-beta protein 42 (MNXM1100174; sabiorkM:31038)
- Enzyme-ligand complex (MNXM162296; sabiorkM:29030)

The same reaction in each source database:
- SABIO-RK: L-PGDS + Amyloid-beta protein 42 = Enzyme-ligand complex

Names: prostaglandin-D synthase
EC numbers: 5.3.99.2 (prostaglandin-D synthase)
Source identifiers: SABIO-RK 15025
MetaNetX MNXR172810
